MNXR190408: CDP-ethanolamine: diacylglycerol ethanolamine phosphotransferase (16:0/16:0)

Reaction: CMP + H(+) + 1,2-dihexadecanoyl-sn-glycero-3-phosphoethanolamine = CDP-ethanolamine + 1,2-dihexadecanoyl-sn-glycerol
Mass and charge balanced.
Compounds:
- CMP (MNXM1103302; chebi:60377), C9H12N3O8P, charge -2, SMILES NC1=NC(=O)N([C@@H]2O[C@H](COP(=O)([O-])[O-])[C@@H](O)[C@H]2O)C=C1
- H(+) (MNXM1; mnx:PROTON), H, charge 1, SMILES [H+]
- 1,2-dihexadecanoyl-sn-glycero-3-phosphoethanolamine (MNXM32178; chebi:73005), C37H74NO8P, charge 0, SMILES CCCCCCCCCCCCCCCC(=O)OC[C@H](COP(=O)([O-])OCC[NH3+])OC(=O)CCCCCCCCCCCCCCC
- CDP-ethanolamine (MNXM1103456; chebi:57876), C11H19N4O11P2, charge -1, SMILES NC1=NC(=O)N([C@@H]2O[C@H](COP(=O)([O-])OP(=O)([O-])OCC[NH3+])[C@@H](O)[C@H]2O)C=C1
- 1,2-dihexadecanoyl-sn-glycerol (MNXM3132; chebi:82929), C35H68O5, charge 0, SMILES CCCCCCCCCCCCCCCC(=O)OC[C@H](CO)OC(=O)CCCCCCCCCCCCCCC
EC numbers: 2.7.8.1 (ethanolaminephosphotransferase)

The same reaction in each source database:
- BiGG ETHAPT_PALM_PALM_c (CDP-ethanolamine: diacylglycerol ethanolamine phosphotransferase (16:0/16:0)): CMP C9H12N3O8P + H+ + Phosphatidylethanolamine (dihexadecanoyl, n-C16:0) = 1,2-Diacyl-sn-glycerol (dihexadecanoyl, n-C16:0) + CDPethanolamine C11H19N4O11P2
- ModelSEED rxn36716 (phosphorylethanolamine-glyceride transferase; CDP-ethanolamine:1,2-diacyl-sn-glycerol ethanolaminephosphotransferase; CDP-ethanolamine:1,2-diacylglycerol ethanolaminephosphotransferase; CDPethanolamine diglyceride phosphotransferase; EPT; ETHANOLAMINEPHOSPHOTRANSFERASE-RXN.c.metaexp.CPD-12819_CPD66-34; diacylglycerol ethanolaminephosphotransferase; ethanolaminephosphotransferase): CDPethanolamine + 1,2-dipalmitoylglycerol = CMP + H+ + 1,2-dipalmitoyl-phosphatidyl-ethanolamine
